# terazosin
Type: synthetic organic, approved drug

Targets:
- α1A-adrenoceptor [ADRA1A] (antagonist; pKi 7.9-8.2; human; PMID 9379432, 32608144, 31285236)
- α1B-adrenoceptor [ADRA1B] (antagonist; pKi 8.0-8.7; human; PMID 9379432, 32608144)
- α1D-adrenoceptor [ADRA1D] (antagonist; pKi 7.7-8.6; human; PMID 9379432, 32608144)